Eudistomin H
KEGG compound C17168

[Properties]
- Formula: C15H12BrN3
- Exact mass: 313.0215
- Mol weight: 314.1799

[Cross-references]
- CAS: 88704-44-3
- PubChem: 96023609
- ChEBI: 80956
- KNApSAcK: C00026548
- NIKKAJI: J96.976A
